# glutamate racemase
KEGG ortholog K01776
Symbol: murI
EC: 5.1.1.3

## Reactions catalysed
- L-Glutamate <=> D-Glutamate (R00260)

## Pathways
- D-Amino acid metabolism (map00470)
- Metabolic pathways (map01100)

## Functional classification
- KEGG Orthology (KO) > Brite Hierarchies > Protein families: metabolism > Peptidoglycan biosynthesis and degradation proteins
- Enzymes > 5. Isomerases > 5.1  Racemases and epimerases > 5.1.1  Acting on amino acids and derivatives > 5.1.1.3  glutamate racemase
- Peptidoglycan biosynthesis and degradation proteins > Precursor biosynthesis > Racemase

## Genes in model organisms
- Escherichia coli K-12 MG1655: murI
- Bacillus subtilis subsp. subtilis 168: yrpC, racE
- Mycobacterium tuberculosis H37Rv: murI
- Pseudomonas aeruginosa PAO1: murI
- Synechocystis sp. PCC 6803: murI

## Cross-references
- COG: COG0796
- GO: 0008881

## References
- Doublet P et al. Identification of the Escherichia coli murI gene, which is required for the biosynthesis of D-glutamic acid, a specific component of bacterial peptidoglycan. J Bacteriol 174:5772-9 (1992) PMID:1355768
